Data on one enzyme class from the literature (BRENDA) (part 3 of 5)
Reaction: ATP + 1-phosphatidyl-1D-myo-inositol 4,5-bisphosphate = ADP + 1-phosphatidyl-1D-myo-inositol 3,4,5-trisphosphate

Munugalavadla, V.; Vemula, S.; Sims, E.C.; Krishnan, S.; Chen, S.; Yan, J.; Li, H.; Niziolek, P.J.; Takemoto, C.; Robling, A.G.; Yang, F.C.; Kapur, R. The p85alpha subunit of class IA phosphatidylinositol 3-kinase regulates the expression of multiple genes involved in osteoclast maturation and migration (2008), Mol. Cell. Biol., 28, 7182-7198.
Organisms: Homo sapiens
Natural substrates and products: ATP + phosphatidylinositol-4,5-bisphosphate -> ADP + phosphatidylinositol-3,4,5-trisphosphate
Substrates and products: ATP + phosphatidylinositol-4,5-bisphosphate -> ADP + phosphatidylinositol-3,4,5-trisphosphate
Cofactors: ATP
Metals and ions: Mg2+
Function: SHIP downregulates PI3-K-initiated signals by dephosphorylating PI-3,4,5-triphosphate; physiological function the p85alpha subunit of class IA phosphatidylinositol 3-kinase regulates the expression of multiple genes involved in osteoclast maturation and migration
Source tissue: bone; osteoclast osteoclasts express multiple regulatory subunits of class IA PI3-K, although the expression of the full-length form of p85alpha is most abundant
Variants: deficiency of PI3-K regulatory subunit p85alpha in vivo results in a significantly greater number of trabeculae and significantly lower spacing between trabeculae as well as increased bone mass in both males and females compared to their sex-matched wild-type controls. p85-/- osteoclast progenitors show impaired growth and differentiation, which is associated with reduced activation of Akt and mitogen-activated protein kinase Erk1/Erk2 in vitro, and a significant reduction in the ability of p85-/- osteoclasts to adhere to as well as to migrate via integrin alphanybeta3. Restoring the expression of the full-length form of p85alpha but not the version with a deletion of the Src homology-3 domain restores the maturation of p85-/- osteoclasts to wild-type levels, overview. Phenotypes, overview
Subunits: dimer regulatory p85alpha and p85beta subunits of class IA PI3-K share near identity in the functional domains in the C-terminus, including the amino-SH2 and the carboxy-SH2 domains, which are critical for mediating association with other SH2-containing proteins as well as binding to the p110 catalytic subunit
Temperature optimum: 37 assay at
Cloning: expression of p85 constructus from a retroviral vector
pH Optimum: 7 assay at

Gavard, J.; Hou, X.; Qu, Y.; Masedunskas, A.; Martin, D.; Weigert, R.; Li, X.; Gutkind, J.S. A role for a CXCR2/phosphatidylinositol 3-kinase gamma signaling axis in acute and chronic vascular permeability (2009), Mol. Cell. Biol., 29, 2469-2480.
Organisms: Homo sapiens, Mus musculus
Function: physiological function (isozyme PI3Kgamma is involved in inteleukin-8-induced increase of endothelial monolayer permeability and is able to limit neovascularization and choroidal edema, as well as macrophage infiltration, therefore contributes to reduce laser-induced retinal damage) [Mus musculus, Homo sapiens]
Source tissue: retina [Mus musculus, Homo sapiens]
Application: pharmacology (the PI3Kgamma signaling pathway may represent a suitable target for the development of therapeutic strategies for human diseases characterized by vascular leakage) [Homo sapiens]

Chen, B.C.; Kang, J.C.; Lu, Y.T.; Hsu, M.J.; Liao, C.C.; Chiu, W.T.; Yeh, F.L.; Lin, C.H. Rac1 regulates peptidoglycan-induced nuclear factor-kappaB activation and cyclooxygenase-2 expression in RAW 264.7 macrophages by activating the phosphatidylinositol 3-kinase/Akt pathway (2009), Mol. Immunol., 46, 1179-1188.
Organisms: Mus musculus
Natural substrates and products: ATP + Akt -> ADP + Akt phosphate
Substrates and products: ATP + Akt -> ADP + Akt phosphate (phosphorylation at Ser473)
Cofactors: ATP
Activators (+): Rac1 acts upstream of PI3K to activate downstream Akt and finally induce NF-kappaB activation and NO production, overview
Inhibitors (-): LY294002; Wortmannin
Function: metabolism (Rac1 regulates peptidoglycan-induced nuclear factor-kappaB activation and cyclooxygenase-2 expression in RAW 264.7 macrophages by activating the phosphatidylinositol 3-kinase/Akt pathway)
Source tissue: macrophage; RAW-264.7 cell

Zhang, X.; Deng, H.X.; Zhao, X.; Su, D.; Chen, X.C.; Chen, L.J.; Wei, Y.Q.; Zhong, Q.; Li, Z.Y.; He, X.; Yi, T. RNA interference-mediated silencing of the phosphatidylinositol 3-kinase catalytic subunit attenuates growth of human ovarian cancer cells in vitroand in vivo (2009), Oncology, 77, 22-32.
Organisms: Homo sapiens
Function: malfunction (suppression of the PI3K catalytic subunit p110alpha inhibits the growth of ovarian cancer cells in vitro and in vivo, inhibiting decreased cell viability and induced cell apoptosis)
Source tissue: ovary cancer cell; SKOV-3 cell (an epithelial ovarian cancer cell line SKOV3 with constitutively active PI3K)
Variants: suppression of the PI3K catalytic subunit p110alpha inhibits the growth of ovarian cancer cells in vitro and in vivo

Yang, Y.; Iwanaga, K.; Raso, M.G.; Wislez, M.; Hanna, A.E.; Wieder, E.D.; Molldrem, J.J.; Wistuba, I.I.; Powis, G.; Demayo, F.J.; Kim, C.F.; Kurie, J.M. Phosphatidylinositol 3-kinase mediates bronchioalveolar stem cell expansion in mouse models of oncogenic K-ras-induced lung cancer (2008), PLoS ONE, 3, e2220.
Organisms: Mus musculus
Inhibitors (-): PX-866 (a PI3K inhibitor, inhibits also the oncogenic K-ras-induced bronchioalveolar stem cell accumulation and tumor growth in vivo)
Function: malfunction (PI3K is involved in non-small cell lung cancer and is PI3K is required for malignant progression in lung cancer, regulation mechanisms, overview); physiological function (phosphatidylinositol 3-kinase is a key mediator of oncogenic K-ras)
Localisation: membrane
Source tissue: adenocarcinoma cell (alveolar); bronchioalveolar stem cell (the cells are located at the terminal bronchi, and have the capacity to selfrenew and undergo multi-linage differentiation); lung

Tachado, S.D.; Samrakandi, M.M.; Cirillo, J.D. Non-opsonic phagocytosis of Legionella pneumophila by macrophages is mediated by phosphatidylinositol 3-kinase (2008), PLoS ONE, 3, e3324.
Organisms: Homo sapiens
Natural substrates and products: ATP + 1-phosphatidyl-1D-myo-inositol 4,5-bisphosphate -> ADP + 1-phosphatidyl-1D-myo-inositol 3,4,5-trisphosphate
Cofactors: ATP
Metals and ions: Mg2+
Activators (+): virulent Legionella pneumophila infection activates PI3K 10fold in vivo, the avirulent bacteria strain Lp-14 activates 4fold in vivo
Inhibitors (-): LY294002; Wortmannin
IC50: 0.0000025 mM for Wortmannin (inhibition of bacterial entry into macrophages); 0.008 mM for LY294002 (inhibition of bacterial entry into macrophages)
Function: physiological function (phosphatidylinositol 3-kinase mediates non-opsonic phagocytosis of Legionella pneumophila by macrophages)
Expression: up-regulated (virulent Legionella pneumophila infection induces PI3K in human macrophages, while PI3K and protein kinase B, PKB/Akt, activities are lower in macrophages infected with an avirulent bacterial strain)
Source tissue: macrophage
Variants: construction of a dominant negative PI3K mutant by PCR cloning. Legionella pneumophila entry into macrophages expressing the mutant is reduced
Subunits: p85alpha subunit of class I PI3K
pH optimum: 7.5 (assay at)
Temperature optimum: 22 °C (assay at room temperature)
Cloning: overexpression of the dominant negative PI3K mutant in J774A.1 cells

Zhao, L.; Vogt, P.K. Helical domain and kinase domain mutations in p110alpha of phosphatidylinositol 3-kinase induce gain of function by different mechanisms (2008), Proc. Natl. Acad. Sci. USA, 105, 2652-2657.
Organisms: Homo sapiens
Substrates and products: regulatory domain p85 interacts with RAS-GTP
Cofactors: ATP
Activators (+): RAS-GTP (regulatory domain p85 interacts with RAS-GTP. RAS binding is essential for oncogenic transformation by helical domain mutants of p110alpha)
Function: metabolism (PI3K is part of the PI3K signaling pathway that is upregulated in cancer)
Source tissue: breast cancer cell; cervical carcinoma cell; endometrial cancer cell line; prostate cancer cell line
Variants: E542K/E545K (gain-of-function helical domain mutations result in upregulation of enzyme activity, Akt phosphorylation and cell transformation); E545K/H1047R (gain-of-function helical domain mutations result in upregulation of enzyme activity, Akt phosphorylation and cell transformation); H1047R (gain-of-function mutation of subunit p110alpha, the H1047R mutation can substitute for RAS binding, but binding to p85 is essential for H1047R-induced cell transformation); K227E (the mutaion reduces enzyme activity); helical domain and kinase domain mutations in p110alpha of phosphatidylinositol 3-kinase induce gain of function by different mechanisms, overview. About 30% of prostate, breast, cervix, and endometrium tumors show catalytic subunit p110alpha mutations, the most prominent single amino acid substitutions in the helical or kinase domain result in a gain of enzymatic function, activate AKT signaling, and induce oncogenic transformation, analysis of hot-spot mutations in gene PIK3CA. The gain of function induced by helical domain mutations is independent of binding to p85 but requires interaction with RAS-GTP. In contrast, the kinase domain mutation is active in the absence of RAS-GTP binding but is highly dependent on the interaction with p85. Truncation reduce the activities of all enzymes, truncated wild-type and mutant, overview. Phenotypes, overview
Subunits: heterodimer (catalytic subunit p110alpha and regulatory subunit p85. p85 binding to p110alpha is required for activity)

Akashi, T.; Yamori, T. Proteomic analysis of phosphoproteins sensitive to a phosphatidylinositol 3-kinase inhibitor, ZSTK474, by using SELDI-TOF MS (2009), Proteome Sci., 7, 14.
Organisms: Homo sapiens
Cofactors: ATP
Inhibitors (-): ZSTK474 a phosphatidylinositol 3-kinase inhibitor, inhibited phosphorylation of Ser65, Thr70 and Thr37/46 in 4E-BP1 by PI3K. Identification of the ZSTK474-sensitive phosphoproteins in A-549 cells, overview
Source tissue: A-549 cell

Furuya, F.; Lu, C.; Guigon, C.J.; Cheng, S.Y. Nongenomic activation of phosphatidylinositol 3-kinase signaling by thyroid hormone receptors (2009), Steroids, 74, 628-634.
Organisms: Mus musculus
Natural substrates and products: ATP + Akt -> ADP + Akt phosphate; ATP + p70S6K -> ADP + p70S6K phosphate; molecular model for the regulation of PI3K signaling by NCoR, a receptor corepressor and regulator of thyroid receptor-activated PI3K signaling
Substrates and products: ATP + Akt -> ADP + Akt phosphate (phosphorylation at Ser473)
Cofactors: ATP
Activators (+): thyroid receptor (i.e. PV, nongenomic activation of phosphatidylinositol 3-kinase signaling by thyroid hormone receptors, overview. PI3Kactivation through thyroid recptor via proteinprotein interaction, i.e. binding to regulatory subunit p85alpha. The thyroid receptorbeta mutant physically interacts with the regulatory p85alpha subunit of PI3K to activate the downstream AKT-mammalian target of rapamycin and p70S6K and PI3K-integrin-linked kinase-matrix metalloproteinase-2 signaling pathways. PI3K activation results in increased cell proliferation, motility, migration, and metastasis. Nuclear receptor corepressor, NCoR, is a regulator of thyroid receptor-activated PI3K signaling)
Function: malfunction (binding of thyroid receptor to p85alpha activates PI3K/AKT signaling promoting thyroid carcinogenesis by increasing cell proliferation and tumor metastasis); physiological function (PI3K activation results in increased cell proliferation, motility, migration, and metastasis. Inhibition of PI3K signaling delays tumor progression and blocks metastasis of thyroid cancer)
Source tissue: thyroid cancer cell

Marwick, J.A.; Chung, K.F.; Adcock, I.M. Phosphatidylinositol 3-kinase isoforms as targets in respiratory disease (2010), Ther. Adv. Respir. Dis., 2009, 1-16.
Organisms: Homo sapiens, Mus musculus
Natural substrates and products: ATP + 1-phosphatidyl-1D-myo-inositol 4,5-bisphosphate -> ADP + 1-phosphatidyl-1D-myo-inositol 3,4,5-trisphosphate [Mus musculus, Homo sapiens]
Substrates and products: the single class 1B catalytic isoform p110gamma binds to either p101 or p84/p87 adaptors, which function to potentiate activation by betagamma-subunits of heterotrimeric GTP-binding proteins which facilitate intracellular signalling from G-protein coupled receptors [Mus musculus, Homo sapiens]
Cofactors: ATP [Mus musculus, Homo sapiens]
Activators (+): class IA are activated by cell surface expressed receptor tyrosine kinases, such as growth factors, insulin and cytokines, while class IB are activated by G-protein coupled receptors. The single class 1B catalytic isoform p110gamma binds to either p101 or p84/p87 adaptors, which function to potentiate activation by betagamma-subunits of heterotrimeric GTP-binding proteins which facilitate intracellular signalling from G-protein coupled receptors [Mus musculus, Homo sapiens]
Inhibitors (-): IC87114 (a selective PI3Kdelta inhibitor) [Homo sapiens]; LY294002 [Homo sapiens]; pan-PI3K inhibition and inhibition of only PI3Kdelta results in attenuated vascular leakage, tissue eosinophilia, airway mucus production, and AHR as well as release of cytokines, chemokines and adhesion molecules [Homo sapiens]; Wortmannin [Homo sapiens]
Function: malfunction (individual class I PI3K isoforms are strongly linked with the regulation of oncogenes and tumorigenesis. PI3Ka is upregulated and/or mutated in a variety of carcinomas, and in particular lung tumours, and is associated with an elevation in activation and signalling of the serine-threonine kinase Akt, overview) [Mus musculus]; malfunction (PI3K signalling is involved in development of respiratory diseases, such as asthma and cystic fibrosis, and lung cancer, detailed overview. Inhibition of PI3Kdelta and gamma may provide a beneficial therapeutic strategy for the reduction of Th1/Th2 and Tc1 cells in respiratory disease. Individual class I PI3K isoforms are strongly linked with the regulation of oncogenes and tumorigenesis. PI3Ka is upregulated and/or mutated in a variety of carcinomas, and in particular lung tumours, and is associated with an elevation in activation and signalling of the serine-threonine kinase Akt, overview) [Homo sapiens]; physiological function (the signalling pathways regulated by class 1 PI3K signalling are central in many of the fundamental cellular processes associated with PI3K signalling including cell growth, proliferation, migration and survival, signaling pathway overview) [Mus musculus, Homo sapiens]
Expression: up-regulated (upregulation of class I PI3K isozymes in cancer cells) [Mus musculus, Homo sapiens]
Source tissue: heart (PI3Kgamma, small amounts) [Mus musculus, Homo sapiens]; leukocyte (PI3Kdelta is absolutely restricted to, and PI3Kgamma is largely restricted to leukocytes) [Mus musculus, Homo sapiens]; PI3Kalpha and beta are ubiquitously expressed while the expression of PI3Kdelta is restricted to leukocytes [Mus musculus, Homo sapiens]; uterine endometrium (PI3Kgamma, small amounts) [Mus musculus, Homo sapiens]
Variants: genetic abolition of PI3Kdelta signalling by insertion of a kinase-dead p110delta catalytic subunit results in impaired B cell and T cell antigen receptor signalling [Homo sapiens]; mutations in catalytic subunit PI3Kdelta, PI3KdD910/A910 mice display impaired B cell development and differentiation including a reduction in B cell progenitor cells and an increase in the ratio of pre-(CD43-IgM+) to pro-(CD43+ IgM-) B cells. T cell differentiation into Th1, Th2 and Treg lineages are also impaired in PI3KdD910/A910 mice by a mechanism involving reduced T cell receptor activation of Akt and FOXO [Mus musculus]
Subunits: heterodimer (the catalytic subunits of the class IA PI3Ks form heterodimers with one of five Src-homology 2, SH2, domain-containing regulatory subunits p85alpha, p85beta, p55alpha, p55gamma and p50alpha, which bind with high affinity to phosphorylated tyrosines of receptor tyrosine kinases) [Mus musculus, Homo sapiens]

Lin, H.; Erhard, K.; Hardwicke, M.A.; Luengo, J.I.; Mack, J.F.; McSurdy-Freed, J.; Plant, R.; Raha, K.; Rominger, C.M.; Sanchez, R.M.; Schaber, M.D.; Schulz, M.J.; Spengler, M.D.; Tedesco, R.; Xie, R.; Zeng, J.J.; Rivero, R.A. Synthesis and structure-activity relationships of imidazo[1,2-a]pyrimidin-5(1H)-ones as a novel series of beta isoform selective phosphatidylinositol 3-kinase inhibitors (2012), Bioorg. Med. Chem. Lett., 22, 2230-2234.
Organisms: Homo sapiens
Inhibitors (-): 1-[2-methyl-3-(trifluoromethyl)benzyl]-2-methyl-7-(morpholin-4-yl)-6,7-dihydroimidazo[1,2-a]pyrimidin-5(1H)-one; 1-[2-methyl-3-(trifluoromethyl)benzyl]-7-(morpholin-4-yl)-6,7-dihydroimidazo[1,2-a]pyrimidin-5(1H)-one; 1-[2-methyl-3-(trifluoromethyl)benzyl]-7-[(2R)-2-methylmorpholin-2-yl]-6,7-dihydroimidazo[1,2-a]pyrimidin-5(1H)-one; TGX-221-R (R-enantiomer of inhibitor TGX-221, 100fold more potent as a PI3K-beta inhibitor than the S-enantiomer)
IC50: 0.000001 mM for 1-[2-methyl-3-(trifluoromethyl)benzyl]-2-methyl-7-(morpholin-4-yl)-6,7-dihydroimidazo[1,2-a]pyrimidin-5(1H)-one (pH not specified in the publication, temperature not specified in the publication); 0.000001 mM for 1-[2-methyl-3-(trifluoromethyl)benzyl]-7-[(2R)-2-methylmorpholin-2-yl]-6,7-dihydroimidazo[1,2-a]pyrimidin-5(1H)-one (pH not specified in the publication, temperature not specified in the publication); 0.000003 mM for 1-[2-methyl-3-(trifluoromethyl)benzyl]-7-(morpholin-4-yl)-6,7-dihydroimidazo[1,2-a]pyrimidin-5(1H)-one (pH not specified in the publication, temperature not specified in the publication); 0.000006 mM for TGX-221-R (pH not specified in the publication, temperature not specified in the publication)
Source tissue: MDA-MB-468 cell
Crystal structure: docking of inhibitor TGX-221-R into a homology model of the PI3K-beta enzyme. The morpholine-oxygen accepts an H-bond from the hinge region Val854 while the pyrido-pyrimidinone template core interacts in the central pocket lined by Met926 and Ile residues 803, 851 and 936 from the N and C-terminal of the kinase domain

Sanchez, R.M.; Erhard, K.; Hardwicke, M.A.; Lin, H.; McSurdy-Freed, J.; Plant, R.; Raha, K.; Rominger, C.M.; Schaber, M.D.; Spengler, M.D.; Moore, M.L.; Yu, H.; Luengo, J.I.; Tedesco, R.; Rivero, R.A. Synthesis and structure-activity relationships of 1,2,4-triazolo[1,5-a]pyrimidin-7(3H)-ones as novel series of potent beta isoform selective phosphatidylinositol 3-kinase inhibitors (2012), Bioorg. Med. Chem. Lett., 22, 3198-3202.
Organisms: Homo sapiens
Inhibitors (-): 2-(methylsulfanyl)-3-[2-methyl-3-(trifluoromethyl)benzyl]-5-(morpholin-4-yl)[1,2,4]triazolo[1,5-a]pyrimidin-7(3H)-one; 2-methyl-3-[2-methyl-3-(trifluoromethyl)benzyl]-5-(2methylmorpholin-4-yl)[1,2,4]triazolo[1,5-a]pyrimidin-7(3H)-one; 2-methyl-3-[2-methyl-3-(trifluoromethyl)benzyl]-5-(morpholin-4-yl)[1,2,4]triazolo[1,5-a]pyrimidin-7(3H)-one
IC50: 0.0000003 mM for 2-methyl-3-[2-methyl-3-(trifluoromethyl)benzyl]-5-(2methylmorpholin-4-yl)[1,2,4]triazolo[1,5-a]pyrimidin-7(3H)-one (beta isoform, pH not specified in the publication, temperature not specified in the publication); 0.0000004 mM for 2-(methylsulfanyl)-3-[2-methyl-3-(trifluoromethyl)benzyl]-5-(morpholin-4-yl)[1,2,4]triazolo[1,5-a]pyrimidin-7(3H)-one (beta isoform, pH not specified in the publication, temperature not specified in the publication); 0.0000006 mM for 2-methyl-3-[2-methyl-3-(trifluoromethyl)benzyl]-5-(morpholin-4-yl)[1,2,4]triazolo[1,5-a]pyrimidin-7(3H)-one (beta isoform, pH not specified in the publication, temperature not specified in the publication); 0.000004 mM for 2-methyl-3-[2-methyl-3-(trifluoromethyl)benzyl]-5-(2methylmorpholin-4-yl)[1,2,4]triazolo[1,5-a]pyrimidin-7(3H)-one (delta isoform, pH not specified in the publication, temperature not specified in the publication); 0.00002 mM for 2-methyl-3-[2-methyl-3-(trifluoromethyl)benzyl]-5-(morpholin-4-yl)[1,2,4]triazolo[1,5-a]pyrimidin-7(3H)-one (delta isoform, pH not specified in the publication, temperature not specified in the publication); 0.000025 mM for 2-(methylsulfanyl)-3-[2-methyl-3-(trifluoromethyl)benzyl]-5-(morpholin-4-yl)[1,2,4]triazolo[1,5-a]pyrimidin-7(3H)-one (delta isoform, pH not specified in the publication, temperature not specified in the publication); 0.00006 mM for 2-methyl-3-[2-methyl-3-(trifluoromethyl)benzyl]-5-(2methylmorpholin-4-yl)[1,2,4]triazolo[1,5-a]pyrimidin-7(3H)-one (gamma isoform, pH not specified in the publication, temperature not specified in the publication); 0.00032 mM for 2-(methylsulfanyl)-3-[2-methyl-3-(trifluoromethyl)benzyl]-5-(morpholin-4-yl)[1,2,4]triazolo[1,5-a]pyrimidin-7(3H)-one (alpha isoform, pH not specified in the publication, temperature not specified in the publication); 0.00032 mM for 2-methyl-3-[2-methyl-3-(trifluoromethyl)benzyl]-5-(2methylmorpholin-4-yl)[1,2,4]triazolo[1,5-a]pyrimidin-7(3H)-one (alpha isoform, pH not specified in the publication, temperature not specified in the publication); 0.00063 mM for 2-methyl-3-[2-methyl-3-(trifluoromethyl)benzyl]-5-(morpholin-4-yl)[1,2,4]triazolo[1,5-a]pyrimidin-7(3H)-one (alpha isoform, pH not specified in the publication, temperature not specified in the publication); 0.00079 mM for 2-methyl-3-[2-methyl-3-(trifluoromethyl)benzyl]-5-(morpholin-4-yl)[1,2,4]triazolo[1,5-a]pyrimidin-7(3H)-one (gamma isoform, pH not specified in the publication, temperature not specified in the publication); 0.0013 mM for 2-(methylsulfanyl)-3-[2-methyl-3-(trifluoromethyl)benzyl]-5-(morpholin-4-yl)[1,2,4]triazolo[1,5-a]pyrimidin-7(3H)-one (gamma isoform, pH not specified in the publication, temperature not specified in the publication)

Large, J.M.; Torr, J.E.; Raynaud, F.I.; Clarke, P.A.; Hayes, A.; Stefano, F.d.; Urban, F.; Shuttleworth, S.J.; Saghir, N.; Sheldrake, P.; Workman, P.; McDonald, E. Preparation and evaluation of trisubstituted pyrimidines as phosphatidylinositol 3-kinase inhibitors. 3-Hydroxyphenol analogues and bioisosteric replacements (2011), Bioorg. Med. Chem., 19, 836-851.
Organisms: Homo sapiens
Inhibitors (-): 3-(2-morpholino-6-(2-(pyridin-4-yl)ethylamino)pyrimidin-4-yl)phenol; 3-(2-morpholino-6-(pyridin-2-ylmethoxy)pyrimidin-4-yl)phenol; 3-(4-morpholino-6-(pyridin-2-yl)pyrimidin-2-yl)phenol
IC50: 0.000044 mM for 3-(4-morpholino-6-(pyridin-2-yl)pyrimidin-2-yl)phenol (isoform p110gamma, pH 7.4, 22°C); 0.000062 mM for 3-(4-morpholino-6-(pyridin-2-yl)pyrimidin-2-yl)phenol (isoform p110alpha, pH 7.4, 22°C); 0.0001 mM for 3-(4-morpholino-6-(pyridin-2-yl)pyrimidin-2-yl)phenol (isoform p110beta, pH 7.4, 22°C); 0.00011 mM for 3-(2-morpholino-6-(pyridin-2-ylmethoxy)pyrimidin-4-yl)phenol (isoform p110alpha, pH 7.4, 22°C); 0.00014 mM for 3-(2-morpholino-6-(2-(pyridin-4-yl)ethylamino)pyrimidin-4-yl)phenol (isoform p110alpha, pH 7.4, 22°C); 0.00037 mM for 3-(2-morpholino-6-(pyridin-2-ylmethoxy)pyrimidin-4-yl)phenol (isoform p110beta, pH 7.4, 22°C); 0.00073 mM for 3-(2-morpholino-6-(pyridin-2-ylmethoxy)pyrimidin-4-yl)phenol (isoform p110gamma, pH 7.4, 22°C); 0.00074 mM for 3-(2-morpholino-6-(2-(pyridin-4-yl)ethylamino)pyrimidin-4-yl)phenol (isoform p110gamma, pH 7.4, 22°C); 0.0016 mM for 3-(2-morpholino-6-(2-(pyridin-4-yl)ethylamino)pyrimidin-4-yl)phenol (isoform p110beta, pH 7.4, 22°C)
Source tissue: IGROV-1 cell

Lannutti, B.J.; Meadows, S.A.; Herman, S.E.; Kashishian, A.; Steiner, B.; Johnson, A.J.; Byrd, J.C.; Tyner, J.W.; Loriaux, M.M.; Deininger, M.; Druker, B.J.; Puri, K.D.; Ulrich, R.G.; Giese, N.A. CAL-101, a p110delta selective phosphatidylinositol-3-kinase inhibitor for the treatment of B-cell malignancies, inhibits PI3K signaling and cellular viability (2011), Blood, 117, 591-594.
Organisms: Homo sapiens
Inhibitors (-): 3-phenyl-2-[(S)-1-(9H-purin-6-ylamino)-propyl]-3H-quinazolin-4-one (i.e. CAL-101, highly selective and small molecule inhibitor of isoform PI3Kdelta. Inhibitor blocks constitutive phosphatidylinositol-3-kinase signaling, resulting in decreased phosphorylation of Akt and other downstream effectors, an increase in poly(ADP-ribose) polymerase and caspase cleavage and an induction of apoptosis)
IC50: 0.0000025 mM for 3-phenyl-2-[(S)-1-(9H-purin-6-ylamino)-propyl]-3H-quinazolin-4-one (isoform PI3Kdelta, pH not specified in the publication, temperature not specified in the publication); 0.000089 mM for 3-phenyl-2-[(S)-1-(9H-purin-6-ylamino)-propyl]-3H-quinazolin-4-one (isoform PI3Kgamma, pH not specified in the publication, temperature not specified in the publication); 0.000565 mM for 3-phenyl-2-[(S)-1-(9H-purin-6-ylamino)-propyl]-3H-quinazolin-4-one (isoform PI3Kbeta, pH not specified in the publication, temperature not specified in the publication); 0.00082 mM for 3-phenyl-2-[(S)-1-(9H-purin-6-ylamino)-propyl]-3H-quinazolin-4-one (isoform PI3Kalpha, pH not specified in the publication, temperature not specified in the publication)
Function: physiological function (in tumor cell lines and primary patient samples representing multiple B-cell malignancies, constitutive phosphatidylinositol-3-kinase pathway activation is dependent on isoform PI3Kdelta. Inhibitor 3-phenyl-2-[(S)-1-(9H-purin-6-ylamino)-propyl]-3H-quinazolin-4-one blocks constitutive phosphatidylinositol-3-kinase signaling, resulting in decreased phosphorylation of Akt and other downstream effectors, an increase in poly(ADP-ribose) polymerase and caspase cleavage and an induction of apoptosis)

Gao, M.; Wang, J.; Wang, W.; Liu, J.; Wong, C.W. Phosphatidylinositol 3-kinase affects mitochondrial function in part through inducing peroxisome proliferator-activated receptor gamma coactivator-1beta expression (2011), Br. J. Pharmacol., 162, 1000-1008.
Organisms: Homo sapiens
Inhibitors (-): LY294002 (suppressing phosphatidylinositol 3-kinase activity by inhibitors LY294002 and PI103 selectively reduces both the mRNA and protein levels of peroxisome proliferator-activated receptor gamma coactivator PGC-1beta but not PGC-1alpha. Reducing PGC-1b expression also leads to reduced mRNA expression levels of uncoupling protein 1, 2 and superoxide dismutase 2. Correspondingly, mitochondrial membrane potential and reactive oxygen species levels are increased); PI103 (suppressing phosphatidylinositol 3-kinase activity by inhibitors LY294002 and PI103 selectively reduces both the mRNA and protein levels of peroxisome proliferator-activated receptor gamma coactivator PGC-1beta but not PGC-1alpha. Reducing PGC-1b expression also leads to reduced mRNA expression levels of uncoupling protein 1, 2 and superoxide dismutase 2. Correspondingly, mitochondrial membrane potential and reactive oxygen species levels are increased)
Function: physiological function (suppressing phosphatidylinositol 3-kinase activity by inhibitors LY294002 and PI103 selectively reduces both the mRNA and protein levels of peroxisome proliferator-activated receptor gamma coactivator PGC-1beta but not PGC-1alpha. Reducing PGC-1b expression also leads to reduced mRNA expression levels of uncoupling protein 1, 2 and superoxide dismutase 2. Correspondingly, mitochondrial membrane potential and reactive oxygen species levels are increased)
Source tissue: A-549 cell

Zwaenepoel, O.; Tzenaki, N.; Vergetaki, A.; Makrigiannakis, A.; Vanhaesebroeck, B.; Papakonstanti, E.A. Functional CSF-1 receptors are located at the nuclear envelope and activated via the p110delta isoform of PI 3-kinase (2012), FASEB J., 26, 691-706.
Organisms: Mus musculus
Function: physiological function (isoform PI3Kdelta is responsible for phosphorylation of colony-stimulating factor CSF-1 receptor phosphorylation in response to CSF-1 added to intact cells or isolated nuclei and its triggering of the phosphorylation of Akt and p27 inside the nucleus. Translocation of exogenous CSF-1 to the nucleus-associated CSF-1 receptors correlates with a prominent role of isoform PI3Kdelta in activation of the Rab5 GTPase)
Source tissue: macrophage (bone marrow-derived macrophages)

Wu, Y.; Tan, H.; Shui, G.; Bauvy, C.; Huang, Q.; Wenk, M.; Ong, C.; Codogno, P.; Shen, H. Dual role of 3-methyladenine in modulation of autophagy via different temporal patterns of inhibition on class I and III phosphoinositide 3-kinase (2010), J. Biol. Chem., 285, 10850-10861.
Organisms: Homo sapiens, Mus musculus
Inhibitors (-): 3-Methyladenine (treatment in full medium for a prolonged period of time leads to marked increases of the autophagic markers in cells. The increase of autophagic markers is the result of enhanced autophagic flux. The autophagy promotion activity is due to its differential temporal effects on class I and class III PI3K enzymes. 3-Methyladenine blocks class I PI3K persistently, whereas its suppressive effect on class III PI3K is transient. Treatment with 3-methyladenine in full medium significantly reduces the level of phosphatidylinositol 3-phosphate, the product of class III PI3K, at early time points, but almost completely blocks the product of phosphatidylinositol 3,4,5-trisphosphate up to 9 h) [Homo sapiens, Mus musculus]; Wortmannin (treatment with wortmannin results in sustained reduction of phosphatidylinositol 3-phosphate and a transient effect on production of phosphatidylinositol 3,4,5-trisphosphate with recovery after 9 h) [Homo sapiens, Mus musculus]
Source tissue: fibroblast (embryonic fibroblast cells) [Mus musculus]; HEK-293T cell [Homo sapiens]; HeLa cell [Homo sapiens]; L-929 cell [Mus musculus]

Runyan, C.E.; Liu, Z.; Schnaper, H.W. Phosphatidylinositol 3-kinase and Rab5 GTPase inversely regulate the Smad anchor for receptor activation (SARA) protein independently of transforming growth factor-beta1 (2012), J. Biol. Chem., 287, 35815-35824.
Organisms: Homo sapiens
Function: physiological function (phosphatidylinositol 3-kinase pathway inhibition is sufficient to reduce expression of Smad anchor for receptor activation protein, i.e. SARA. Phosphatidylinositol 3-kinase-dependent depletion of SARA is apparent within 6 h and does not occur at the mRNA or promoter level but is blocked by inhibition of proteasome-mediated degradation. It is a direct effect of phosphatidylinositol 3-kinase subunit alpha action, and coimmunoprecipitation of SARA and subunit alpha confirm that these proteins interact. Expression of GTPase-deficient Rab5 leads to endosomal enlargement and reduced SARA protein expression, similar to that seen with phosphatidylinositol 3-kinase inhibition)
Source tissue: epithelial cell (renal proximal tubule epithelial cell); kidney (renal proximal tubule epithelial cell)

Fernandez-Acero, T.; Rodriguez-Escudero, I.; Vicente, F.; Monteiro, M.C.; Tormo, J.R.; Cantizani, J.; Molina, M.; Cid, V.J. A yeast-based in vivo bioassay to screen for class I phosphatidylinositol 3-kinase specific inhibitors (2012), J. Biomol. Screen., 17, 1018-1029.
Organisms: Homo sapiens
Inhibitors (-): 3-[4-(morpholin-4-yl)pyrido[3',2':4,5]furo[3,2-d]pyrimidin-2-yl]phenol (among the compounds tested, treatment with 3-[4-(morpholin-4-yl)thieno[3,2-d]pyrimidin-2-yl]phenol or 3-[4-(morpholin-4-yl)pyrido[3',2':4,5]furo[3,2-d]pyrimidin-2-yl]phenol leads to the most efficient inhibition); 3-[4-(morpholin-4-yl)thieno[3,2-d]pyrimidin-2-yl]phenol (among the compounds tested, treatment with 3-[4-(morpholin-4-yl)thieno[3,2-d]pyrimidin-2-yl]phenol or 3-[4-(morpholin-4-yl)pyrido[3',2':4,5]furo[3,2-d]pyrimidin-2-yl]phenol leads to the most efficient inhibition)
Cloning: expression in Saccharomyces cerevisiae
Application: analysis (low-cost bioassay that readily measures phosphatidylinositol 3-kinase inhibition. The in vivo assay is based on the fact that the overproduction of phosphatidylinositol 3-kinase is toxic in yeast, and uses the ability of commercial phosphatidylinositol 3-kinase inhibitors to rescue cell growth. The use of 0.003% sodium dodecyl sulfate and the elimination of the Snq2 detoxification pump, optimize the bioassay by enhancing its sensitivity. From 9600 extracts tested, 0.6% lead to a recovery of yeast growth reproducibly, selectively, and in a dose-dependent manner)

Enzyme: EC 2.7.1.153: phosphatidylinositol-4,5-bisphosphate 3-kinase.
Munugalavadla 2008, Names used: class IA phosphatidylinositol 3-kinase; PI3-K
Gavard 2009, Names used: CXCR2/phosphatidylinositol 3-kinase gamma [Mus musculus, Homo sapiens]
Zhang 2009, Names used: PI3K
Yang 2008, Protein: two isozymes of the catalytic subunit, p110alpha and p110beta
Yang 2008, Names used: PI3K
Tachado 2008, Names used: PI3K
Zhao 2008, Protein: gene PIK3CA encoding for the catalytic subunit p110alpha of PI3K
Zhao 2008, Names used: PI3K
Akashi 2009, Names used: PI3K
Furuya 2009, Names used: PI3K
Marwick 2010, Names used: class I PI3K [Mus musculus, Homo sapiens]; class I PI3Ks can be further subtyped depending on their associated catalytic subunit into class IA p110alpha, p110beta and p110delta and class IB p110gamma [Mus musculus, Homo sapiens]
Lin 2012, Protein: PIK3CB (P42338) (catalytic subunit beta isoform)
Sanchez 2012, Protein: PIK3CB (P42338) (catalytic subunit beta isoform)
Large 2011, Protein: PIK3CA (P42336) (phosphatidylinositol 4,5-bisphosphate 3-kinase 110 kDa catalytic subunit alpha)
Large 2011, Names used: PIK3CA
Lannutti 2011, Protein: PIK3CD (O00329) (catalytic subunit delta isoform)
Runyan 2012, Protein: PIK3R1 (P27986) (regulatory subunit alpha)
Fernandez-Acero 2012, Protein: PIK3CA (P42336) (catalytic subunit alpha isoform)